tumor necrosis factor receptor superfamily member 5
KEGG ortholog K03160
Symbol: TNFRSF5, CD40

Pathways:
Cytokine-cytokine receptor interaction (map04060)
NF-kappa B signaling pathway (map04064)
Cell adhesion molecules (map04514)
Toll-like receptor signaling pathway (map04620)
Intestinal immune network for IgA production (map04672)
Malaria (map05144)
Toxoplasmosis (map05145)
Human T-cell leukemia virus 1 infection (map05166)
Epstein-Barr virus infection (map05169)
Transcriptional misregulation in cancer (map05202)
Asthma (map05310)
Autoimmune thyroid disease (map05320)
Systemic lupus erythematosus (map05322)
Allograft rejection (map05330)
Primary immunodeficiency (map05340)
Viral myocarditis (map05416)
Lipid and atherosclerosis (map05417)

Diseases:
Immunodeficiency with hyper-IgM (H00086)

Functional classification:
KEGG Orthology (KO) > Brite Hierarchies > Protein families: signaling and cellular processes > Cytokine receptors
KEGG Orthology (KO) > Brite Hierarchies > Protein families: signaling and cellular processes > CD molecules
Cytokine receptors > Tumor necrosis factor receptors > TNF receptor superfamily
CD molecules > Proteins

Genes in model organisms:
Homo sapiens (human): CD40
Mus musculus (house mouse): Cd40
Rattus norvegicus (rat): Cd40
Danio rerio (zebrafish): cd40

Cross-references:
GO: 0005031

References:
Stamenkovic I et al. A B-lymphocyte activation molecule related to the nerve growth factor receptor and induced by cytokines in carcinomas. EMBO J 8:1403-10 (1989) PMID:2475341
Elgueta R et al. Molecular mechanism and function of CD40/CD40L engagement in the immune system. Immunol Rev 229:152-72 (2009) doi:10.1111/j.1600-065X.2009.00782.x
Eliopoulos AG et al. Tpl2 transduces CD40 and TNF signals that activate ERK and regulates IgE induction by CD40. EMBO J 22:3855-64 (2003) doi:10.1093/emboj/cdg386
